Pathway figure: Networks involved in the analyses involving males with nPFOS exposure
Paper: Identification of sex-specific DNA methylation changes driven by specific chemicals in cord blood in a Faroese birth cohort. Yuet-Kin Leung, et al. Epigenetics. 2018;13(3):290-300. PMC5997167, F5
Automatic matches of the figure's words to Homo sapiens gene names (unchecked): CCNB3, ARHGEF6, CD2, CNKSR2, UBL3, TSKS, ERMN, FAM133B, FGF20, TAF1, FOXP1, GAP43, STOML1, GRAMD4, BRD2, REPS2, RB1, NAA25

Caption: Networks involved in the analyses involving males with nPFOS exposure. The genes neighboring the significant CpG sites (with greater than 10% change in beta value per unit of nPFOS change and with more than 1 significant CpG site per gene) were subjected to pathway analyses. One top network involving cell cycle, nervous system, development and function, and cardiac proliferation was identified.
